SBML model, repository nick0413/Sociofisica: Complement cascade (part 6 of 6)

Publication: PMID 11213801, PMID 15476920, PMID 14698228, PMID 11044372, PMID 3052276
Annotated as: Reactome R-HSA-166658, GO:0006956

In the complement cascade, a panel of soluble molecules rapidly and effectively senses a danger or damage and triggers reactions to provide a response that discriminates among foreign intruders, cellular debris, healthy and altered host cells (Ricklin D et al. 2010). Complement proteins circulate in the blood stream in functionally inactive states. When triggered the complement cascade generates enzymatically active molecules (such as C3/C5 convertases) and biological effectors: opsonins (C3b, C3d and C4b), anaphylatoxins (C3a and C5a), and C5b, which initiates assembly of the lytic membrane attack complex (MAC). Three branches lead to complement activation: the classical, lectin and alternative pathways (Kang YH et al. 2009; Ricklin D et al. 2010). The classical pathway is initiated by C1 complex binding to immune complexes, pentraxins or other targets such as apoptotic cells leading to cleavage of C4 and C2 components and formation of the classical C3 convertase, C4bC2a. The lectin pathway is activated by binding of mannan-binding lectin (MBL) to repetitive carbohydrate residues, or by binding of ficolins to carbohydrate or acetylated groups on target surfaces. MBL and ficolins interact with MBL-associated serine proteases (MASP) leading to cleavage of C4 and C2 and formation of the classical C3 convertase, C4bC2a. The alternative pathway is spontaneously activated by the hydrolysis of the internal thioester group of C3 to give C3(H2O). Alternative pathway activation involves interaction of C3(H2O) and/or previously generated C3b with factor B, which is cleaved by factor D to generate the alternative C3 convertases C3(H2O)Bb and/or C3bBb. All three pathways merge at the proteolytic cleavage of component C3 by C3 convertases to form opsonin C3b and anaphylatoxin C3a. C3b covalently binds to glycoproteins scattered across the target cell surface. This is followed by an amplification reaction that generates additional C3 convertases and deposits more C3b at the local site. C3b can also bind to C3 convertases switching them to C5 convertases, which mediate C5 cleavage leading to MAC formation. Thus, the activation of the complement system leads to several important outcomes: opsonization of target cells to enhance phagocytosis, lysis of target cells via membrane attack complex (MAC) assembly on the cell surface, production of anaphylatoxins C3a/C5a involved in the host inflammatory response, C5a-mediated leukocyte chemotaxis, and clearance of antibody-antigen complexes. The complement system is able to distinguish between pathological and physiological challenges, i.e. the outcomes of complement activation are predetermined by the trigger and are tightly tuned by a combination of initiation events with several regulatory mechanisms. These regulatory mechanisms use soluble (e.g., C4BP, CFI and CFH) and membrane-bound regulators (e.g., CR1, CD46(MCP), CD55(DAF) and CD59) and are coordinated by complement receptors such as CR1, CR2, etc. In response to microbial infection complement activation results in flagging microorganisms with opsonins for facilitated phagocytosis, formation of MAC on cells such as Gram-negative bacteria leading to cell lysis, and release of C3a and C5a to stimulate downstream immune responses and to attract leukocytes. Most pathogens can be eliminated by these complement-mediated host responses, though some pathogenic microorganisms have developed ways of avoiding complement recognition or blocking host complement attack resulting in greater virulence (Lambris JD et al. 2008; Serruto D et al. 2010). All three complement pathways (classical, lectin and alternative) have been implicated in clearance of dying cells (Mevorach D et al. 1998; Ogden CA et al. 2001; Gullstrand B et al.2009; Kemper C et al. 2008). Altered surfaces of apoptotic cells are recognized by complement proteins leading to opsonization and subsequent phagocytosis. In contrast to pathogens, apoptotic cells are believed to induce only a limited complement activation by allowing opsonization of altered surfaces but restricting the terminal pathway of MAC formation (Gershov D et al. 2000; Braunschweig A and Jozsi M 2011). Thus, opsonization facilitates clearance of dying cells and cell debris without triggering danger signals and further inflammatory responses (Fraser DA et al. 2007, 2009; Benoit ME et al. 2012). C1q-mediated complement activation by apoptotic cells has been shown in a variety of human cells: keratinocytes, human umbilical vein endothelial cells (HUVEC), Jurkat T lymphoblastoid cells, lung adenocarcinoma cells (Korb LC and Ahearn JM 1997; Mold C and Morris CA 2001; Navratil JS et al. 2001; Nauta AJ et al. 2004). In addition to C1q the opsonization of apoptotic Jurkat T cells with MBL also facilitated clearance of these cells by both dendritic cells (DC) and macrophages (Nauta AJ et al. 2004). Also C3b, iC3b and C4b deposition on apoptotic cells as a consequence of activation of the complement cascade may promote complement-mediated phagocytosis. C1q, MBL and cleavage fragments of C3/C4 can bind to several receptors expressed on macrophages (e.g. cC1qR (calreticulin), CR1, CR3, CR4) suggesting a potential clearance mechanism through this interaction (Mevorach D et al. 1998; Ogden CA et al. 2001). Apoptosis is also associated with an altered expression of complement regulators on the surface of apoptotic cells. CD46 (MCP) bound to the plasma membrane of a healthy cell protects it from complement-mediated attack by preventing deposition of C3b and C4b, and reduced expression of CD46 on dying cells may lead to enhanced opsonization (Elward K et al. 2005). Upregulation of CD55 (DAF) and CD59 on apoptotic cell surfaces may protect damaged cells against complement mediated lysis (Pedersen ED et al. 2007; Iborra A et al. 2003; Hensel F et al. 2001). In addition, fluid-phase complement regulators such as C4BP, CFH may also inhibit lysis of apoptotic cells by limiting complement activation (Trouw LA et al 2007; Braunschweig A and Jozsi M. 2011). Complement facilitates the clearance of immune complexes (IC) from the circulation (Chevalier J and Kazatchkine MD 1989; Nielsen CH et al. 1997). Erythrocytes bear clusters of complement receptor 1 (CR1 or CD35), which serves as an immune adherence receptor for C3 and/or C4 fragments deposited on IC that are shuttled to liver and spleen, where IC are transferred and processed by tissue macrophages through an Fc receptor-mediated process. Complement proteins are always present in the blood and a small percentage spontaneously activate. Inappropriate activation leads to host cell damage, so on healthy human cells any complement activation or amplification is strictly regulated by surface-bound regulators that accelerate decay of the convertases (CR1, CD55), act as a cofactor for the factor I (CFI)-mediated degradation of C3b and C4b (CR1, CD46), or prevent the formation of MAC (CD59). Soluble regulators such as C4BP, CFH and FHL1 recognize self surface pattern-like glycosaminoglycans and further impair activation. Complement components interact with other biological systems. Upon microbial infection complement acts in cooperation with Toll-like receptors (TLRs) to amplify innate host defense. Anaphylatoxin C5a binds C5a receptor (C5aR) resulting in a synergistic enhancement of the TLR and C5aR-mediated proinflammatory cytokine response to infection. This interplay is negatively modulated by co-ligation of TLR and the second C5a receptor, C5L2, suggesting the existence of complex immunomodulatory interactions (Kohl J 2006; Hajishengallis G and Lambris JD 2010). In addition to C5aR and C5L2, complement receptor 3 (CR3) facilitates TLR2 or TLR4 signaling pathways by promoting a recruitment of their sorting adaptor TIRAP (MAL) to the receptor complex (van Bruggen R et al. 2007; Kagan JC and Medzhitov R 2006). Complement may activate platelets or facilitate biochemical and morphological changes in the endothelium potentiating coagulation and contributing to homeostasis in response to injury (Oikonomopoulou K et al. 2012). The interplay of complement and coagulation also involves cleavage of C3 and C5 convertases by coagulation proteases, generating biologically active anaphylatoxins (Amara U et al. 2010). Complement is believed to link the innate response to both humoral and cell-mediated immunity (Toapanta FR and Ross TM 2006; Mongini PK et al. 1997). The majority of published data is based on experiments using mouse as a model organism. Further characterization of the influence of complement on B or T cell activation is required for the human system, since differences between murine models and the human system are not yet fully determined. Complement is also involved in regulation of mobilization and homing of hematopoietic stem/progenitor cells (HSPCs) from bone marrow to the circulation and peripheral tissue in order to accommodate blood cell replenishment (Reca R et al. 2006). Thus, the complement syst

50. CR1 binds C3bBb/C4bC2a: C4bC2a, C3bBb [plasma membrane] + 2 CR1 [plasma membrane] => CR1:C3bBb, C4bC2a complexes [plasma membrane]
   Reactome R-HSA-977375, PMID 293688
   Complement Receptor 1 (CR1) is a widely distributed cell surface protein that is a decay accelerating factor for the conventional (C4bC2a) and alternative (C3bBb) C3 convertases (Coico and Sunshine 2009).
51. Activation of C5: C5 [extracellular region] => C5b [extracellular region] + C5a [extracellular region]
   catalyst: C5 convertases [plasma membrane]
   Reactome R-HSA-173680, GO:0004252, EC 3.4.19.1, EC 3.4.21.1, EC 3.4.21.10, EC 3.4.21.102, EC 3.4.21.20, EC 3.4.21.21, PMID 12878586, PMID 3183384, PMID 3495629, PMID 11160326, PMID 17603557, PMID 22500023
   Cleavage of C5 by C5 convertases is the last enzymatic step in the complement activation. C5 convertases are formed when C3b molecule is covalently deposited in the immediate vicinity of pre-assembled C3 convertases switching them to C5 convertases C4bC2aC3b and C3bBbC3b (Takata Y et al 1987; Kinoshita T et al. 1988; Rawal N and Pangburn MK 2001, 2003). The additional C3b acts like an anvil for C5; it interacts with C5 and presents C5 in the correct conformation for cleavage by the C2a or Bb enzyme. The proteolytic cleavage of C5 generates the small fragment C5a and the large fragment C5b.C5b initiates an assembly of terminal complement components (C6-C9) leading to the formation of membrane attack complex (MAC) on the target surface (Aleshin AE et al. 2012; Hadders MA et al. 2012). MAC di
52. Complement factor I binds to membrane-associated Factor H:C3b: Cell surface:FH,FHR3:C3b [plasma membrane] + CFI [extracellular region] => CFI:CFH,FHR3:C3b [plasma membrane]
   Reactome R-HSA-977359, PMID 3848661
   Complement factor I (CFI) binds to the membrane-associated Factor H:C3b complex.
53. Factor H binds to membrane-associated C3b: CFH, CFHR3 [extracellular region] + Cell surface:C3b [plasma membrane] => Cell surface:FH,FHR3:C3b [plasma membrane]
   stimulator: CFH:Host cell surface [plasma membrane]
   Reactome R-HSA-981728, PMID 1067618
   Factor H (CFH) regulates the alternative pathway C3 convertase C3bBb and its C3b component both in plasma and at host cell surfaces. CFH binds to membrane-associated C3b, competing with Factor B and thereby preventing formation of the active C3 convertase C3bBb. In addition, it acts as a cofactor for the Factor I-mediated proteolytic inactivation of C3b to iC3b.
54. CD46 binds C4b: CD46 [plasma membrane] + Cell surface:C4b [plasma membrane] => CD46:Cell surface:C4b [plasma membrane]
   Reactome R-HSA-8951486, PMID 2481448, PMID 12055245, PMID 1910685
   Membrane cofactor protein (MCP; CD46) is a widely distributed cell surface glycoprotein that can bind C3b and C4b, which are cofactors for Complement factor I.
55. C7 binds C5b:C6: C5b:C6 [extracellular region] + C7 [extracellular region] => C5b:C6:C7 [extracellular region]
   inhibitor: CLU:C5b:C6:C7, C8, C9 [extracellular region]
   Reactome R-HSA-173709, PMID 3052276
   The C5b:C6 complex binds C7. Normally the C5b:C6 complex remains bound to the C3/C5 convertase until it binds a single C7 molecule.
56. CD59 inhibits MAC formation: C9(22-559) [extracellular region] + CD59 [plasma membrane] + C5b:C6:C7:C8 [plasma membrane] => CD59:C5b-C9 [plasma membrane]
   Reactome R-HSA-2530445, PMID 9038722, PMID 17505110, PMID 7691959, PMID 16079145, PMID 16999828
   CD59, the major inhibitor of the complement membrane attack complex, is an 18–20 kDa glycoprotein, linked to the membrane via a glycosylphosphatidylinositol (GPI)-anchor. It interacts with complement components C8 and C9 during assembly of the membrane attack complex (MAC) and inhibits C9 polymerization, thus preventing the formation of MAC [Lehto T and Meri S. 1993;Rollins SA et al 1991]
57. MBL binds to repetitive carbohydrate structures on the surfaces of viruses, bacteria, fungi, and protozoa: Bacterial mannose surface pattern [plasma membrane] + MBL2 dodecamer:MASP1 dimer:MASP2-1 dimer [extracellular region] + 4 Ca2+ [extracellular region] => MBL2 dodecamer:MASP1 dimer:MASP2-1 dimer:Bacterial mannose surface pattern:4xCa2+ [plasma membrane]
   Reactome R-HSA-166721, PMID 10639434, PMID 15728497, PMID 15199963, PMID 11532276
   The MBL polypeptide chain consists of a short N-terminal cysteine-rich region, a collagen-like region comprising 19 Gly-X-Y triplets, a 34-residue hydrophobic stretch, and a C-terminal C-type lectin domain. MBL monomers associate via their cysteine-rich and collagen-like regions to form homotrimers, and these in turn associate into oligomers. The predominant oligomers found in human serum contain three (MBL-I) or four (MBL-II) homotrimers (Fujita et al. 2004, Teillet et al. 2005). Extracellular MBL oligomers circulate as complexes with MASP1/2. In the presence of Ca2+, the carbohydrate recognition domain (CRD) of MBL binds carbohydrates with 3- and 4- OH groups in the pyranose ring, such as mannose and N-acetyl-D-glucosamine. Such motifs occur on the surfaces of viruses, bacteria, fungi an
58. Complement factor I binds C4BP: C4-binding protein:C4b [plasma membrane] + CFI [extracellular region] => C4b-binding protein:Factor I [plasma membrane]
   Reactome R-HSA-981658, PMID 702059, PMID 293746
   C4b-binding protein is a cofactor for Complement Factor I (CFI), allowing it to bind and thereby mediating C4b proteolysis.
59. C9 binds C5b:C6:C7:C8: 12 C9(22-559) [extracellular region] + C5b:C6:C7:C8 [plasma membrane] => Membrane Attack Complex [plasma membrane]
   inhibitor: CLU:C5b:C6:C7, C8, C9 [extracellular region]
   Reactome R-HSA-173725, PMID 6177822, PMID 8232323
   The membrane attack complex (MAC) is the cytolytic end product of the complement cascade, composed of one C5:C6:C7:C8 complex and 12 to 15 C9 molecules (Podack et al. 1982, Biesecker et al. 1993). 12 C9 molecules are represented in this reaction. C9 peptides polymerize to form a ring-shaped transmembrane channel, which causes osmotic lysis of the target cell (Kondos et al. 2010). While formation of a pore is typically associated with necrotic cell death, there is evidence of membrane permeabilization from MACs containing one C9 molecule per C5b–8 complex (Sims et al. 1983).
60. C5a receptor binds C5a anaphylatoxin: C5a [extracellular region] + C5AR1 [plasma membrane] => C5AR1:C5a [plasma membrane]
   Reactome R-HSA-375395, PMID 1847994, PMID 690134
   C5a (Fernandez HN and Hugli TE, 1978) is a protein fragment released from complement component C5. C5a is a potent anaphylatoxin, causing the release of histamine from mast cells and also being an effective leukocyte attractant. The C5a receptor (complement component 5a receptor 1, C5AR1; Cluster of Differentiation 88, CD88) (Gerard NP and Gerard C, 1991) mediates the pro-inflammatory and chemotactic actions of C5a.
61. CPN, CPB2 cleave C3a, C5a: C3a, C5a [extracellular region] => C3a-desArg, C5a-desArg [extracellular region]
   catalyst: CPN, CBP2 [extracellular region]
   Reactome R-HSA-8852809, GO:0004181, EC 3.4.17.1, EC 3.4.17.10, EC 3.4.17.17, EC 3.4.17.2, EC 3.4.17.21, EC 3.4.17.22, PMID 4098172, PMID 11939578, PMID 12670702, PMID 17157876, PMID 15617514, PMID 6750606
   Carboxypeptidase N (CPN) is able to inactivate the complement anaphylatoxins C3a, C4a, and C5a (Bokisch and Müller-Eberhard 1970), 74-77 amino acid peptides that are released during complement activation. They mediate smooth muscle contraction, vasodilation, release of histamine from mast cells, and chemotaxis of selective bone marrow derived myeloid cells. C3a and C5a mediate their activities by binding the C3a receptor (C3AR1) and C5a receptor (C5AR1), respectively. CPN regulates these anaphylatoxins by removing their carboxy-terminal arginines, which reduces their biological activities 10-100-fold (Ember et al. 1998). Carboxypeptidase B2 (Plasma carboxypeptidase B, Thrombin-activable fibrinolysis inhibitor, TAF1, CPB2) also can convert C3a and C5a to C3a-desArg and C5a-desArg (Campbell
62. Cleavage of C3 by C3 convertases: Complement factor 3 [extracellular region] => C3a [extracellular region] + C3b [extracellular region]
   catalyst: C3 convertases [plasma membrane]
   Reactome R-HSA-166817, GO:0004252, EC 3.4.19.1, EC 3.4.21.1, EC 3.4.21.10, EC 3.4.21.102, EC 3.4.21.20, EC 3.4.21.21, PMID 15199963, PMID 6238120, PMID 6934510, PMID 293688, PMID 11367526, PMID 12055245
   C4b and C2a bind to form the classical pathway C3-convertase (C4bC2a), C3b and the Bb fragment of Factor B form the alternative pathway C3 convertase (C3bBb). The C3(H2O):Bb C3 convertase is sometimes called the initiating convertase, and the C5 convertases also have C3 convertase activity (Rawal and Pangburn 2001).All three pathways merge at the proteolytic cleavage of component C3 by C3 convertases to form two fragments C3b and C3a. The cleavage of component C3 exposes a reactive thioester bond on C3b, leading to the covalent attachment of C3b to glycoproteins on the target cell surface (Law SK et al. 1979; Tack BF et al. 1980). The opsonization with C3b enables the recruitment of phagocytes (Newman SL et al. 1985; Gadjeva M et al. 1998). In addition, C3b anchors the assembly of C3/C5 co
63. Complement factor I binds to MCP, CR1:C4b, C3b: CD46, CR1:C4b:C3b complexes [plasma membrane] + CFI [extracellular region] => CFI:CD46, CR1:C4b, C3b complexes [plasma membrane]
   Reactome R-HSA-977602, PMID 6214588, PMID 1386357
   Membrane cofactor protein (MCP, CD46) and Complement Receptor 1 (CR1) act as cofactors for the protease activity of complement factor I (CFI) which binds MCP or CR1 complexes with C3b or C4b, inactivating C3b/C4b.
64. C8 binds C5b:C6:C7: C5b:C6:C7 [plasma membrane] + C8 [extracellular region] => C5b:C6:C7:C8 [plasma membrane]
   inhibitor: CLU:C5b:C6:C7, C8, C9 [extracellular region]
   Reactome R-HSA-173723, PMID 3052276, PMID 24239861, PMID 6833260, PMID 185297, PMID 7204401, PMID 21850539
   Recruitment of the C8 trimeric complex is mediated by the C8 beta chain (Monahan and Sodetz 1981). Binding enables C8 to undergo necessary conformational rearrangements that allow the C8 alpha chain to penetrate into the hydrophobic core of the lipid bilayer (Stecket et al. 1983, Weiland et al. 2014), firmly anchoring the C5b:C6:C7:C8 complex to the target cell membrane. A functional membrane pore can be formed by the C5b:C6:C7:C8 complex (Boyle et al. 1976, Tegla et al. 2011). These pores are small and unstable but can cause cell lysis if present in sufficient number (Martin et al. 1987). They also increase cytosolic free Ca2+ concentration and thereby stimulate signalling pathways (Koski et al. 1983, Niculescu and Rus 2001).
65. C5AR2 binds anaphylatoxins and thier desArginated derivatives: C5AR2 ligands [extracellular region] + C5AR2 [plasma membrane] => C5AR2:C5AR2 ligands [plasma membrane]
   Reactome R-HSA-964811, PMID 11773063, PMID 12540846, PMID 17068344, PMID 19641221
   C5AR2 (GPR77, C5L2) has been described as a receptor for the chemotactic and inflammatory peptides anaphylatoxin C5a, C4a and C3a and even their des-arginated derivatives. Highest binding affinity was for C3a-desArg, also called Acylation Stimulating Protein (ASP), produced from C3a following arginine removal by carboxypeptidases. Binding of C3a and its derivatives has been disputed (Johswich et al. 2006) leading to suggestions that this receptor may be a C5a scavenger. It is weakly coupled to G(i)-mediated signaling pathways and believed to function primarily as a decoy receptor though it can interact with beta arrestin (Van Lith et al. 2009).
66. Activation of MASPs: MBL2,FCN:MASPs:carbohydrate patterns [plasma membrane] => MBL2,FCN:activated MASPs:carbohydrate patterns [plasma membrane]
   Reactome R-HSA-166726, PMID 10925294, PMID 15060079, PMID 22691502, PMID 10946292
   MBL or ficolins binding to carbohydrates on the target surface results in conformational changes in the lectin:MASPs complex. It in turn promotes a cleavage of proenzyme form of MASP between the CCP2 and the serine protease domains, which results in the generation of the active form. The active form of MASP-2 is able to cleave C4 and C2 to generate the C3 convertase (Vorup-Jensen T et al. 2000; Chen CB and Wallis R 2004). The active form of MASP-1 was shown to facilitate the complement activation by either direct cleavage of complex-bound MASP-2 or cleavage of C2 bound to C4 (Matsushita M et al. 2000; Heja D et al. 2012).
67. CL-LK binds carbohydrates on target cell surface: Bacterial mannose surface pattern [plasma membrane] + 4 Ca2+ [extracellular region] + CL-LK:MASP1 dimer:MASP2 dimer [extracellular region] => CL-LK:MASP1 dimer:MASP2 dimer:Bacterial mannose surface pattern:4xCa2+ [plasma membrane]
   Reactome R-HSA-8852509, PMID 26173080, PMID 17179669, PMID 21258343, PMID 25912189, PMID 27782323, PMID 10224141
   Collectin kidney 1 (CL-K1, CL-11, COLEC11) (Keshi et al. 2006) forms disulfide-bridged stable heteromers with collectin liver 1 (CL-L1, COLEC10) (Otahani et al. 1999), with a ratio of one COLEC10 to two COLEC11 polypeptide chains. The majority of plasma COLEC11 was found in complex with COLEC10 (Henriksen et al. 2013). The resulting COLEC10:2xCOLEC11 heterocomplex, termred CL-LK, contains multiple Ca2+ -dependent carbohydrate-recognition domains (CRDs) and collagen-like regions, which allow high-avidity binding (KD ~10-9 M) to target cell surface carbohydrate patterns (Bajic et al. 2015); COLEC11 recognizes L-fucose and D-mannose and the disaccharide D-mannose(alpha1-2)-D-mannose (Keshi et al. 2006, Hansen et al. 2010, Selman and Hansen 2012, ). CL-LK can bind mannose-rich patterns on M. t
68. Ficolin-3 binds to molecular patterns on the target cell surface : FCN3 ligands [plasma membrane] + FCN3 oligomer:MASP1 dimer:MASP2-1 dimer [extracellular region] + 4 Ca2+ [extracellular region] => FCN3 ligands:FCN3 multimer:MASP1 dimer:MASP2 dimer:4xCa2+ [plasma membrane]
   Reactome R-HSA-2855077, PMID 22238349, PMID 17215869, PMID 15804047, PMID 12367778, PMID 11907111, PMID 20375619
   Ficolin-3 (H-ficolin, FCN3, Hakata antigen) consists of a collagen-like strand and three C-terminal recognition domains, which bind to carbohydrates on the target surface. Circulating FCN3 is associated with mannan-binding lectin-associated serine proteases (MASP). Upon ligand binding the FCN3:MASP complex triggers activation of the lectin pathway (Matsushita et al. 2002, Teillet et al. 2008, Zacho et al. 2012). FCN3 can specifically recognize Aerococcus viridans (Tsujimura et al. 2002, Zacho et al. 2012) and binds patterns of bacterial polysaccharides such as d-fucose and galactose (Garlatti et al. 2007). In adition to pathogenic ligands, FCN3 was reported to bind apoptotic Jurkat cells (Kuraya et al. 2005).
69. Ficolin-2 binds to molecular patterns on the target cell surface : FCN2 ligands [plasma membrane] + 4 Ca2+ [extracellular region] + FCN2 dodecamer:MASP1 dimer:MASP2-1 dimer [extracellular region] => FCN2 ligands:FCN2 dodecamer:MASP1 dimer:MASP2-1 dimer:4xCa2+ [plasma membrane]
   Reactome R-HSA-2855054, PMID 20032467, PMID 18596036, PMID 17215869, PMID 20375619, PMID 14707097, PMID 17938215
   Human ficolin-2 (L-ficolin, P35, FCN2) is synthesised in the liver and secreted into the bloodstream where it recognizes various capsulated bacteria and exhibits binding specificity for diverse ligands such as lipoteichoic acid, 1,3-beta-d-glucan and acetylated compounds (Lynch et al. 2004, Aoyagi et al. 2008, Ma et al. 2004, Garlatti et al. 2007, Gout et al. 2010). Ficolin-2 also binds to apoptotic HL60, U937 and Jurkat cells (Kuraya et al. 2005).
70. C4b-binding protein binds C4b: C4b-binding protein [plasma membrane] + 7 C4b [extracellular region] => C4-binding protein:C4b [plasma membrane]
   Reactome R-HSA-977626, PMID 6222381, PMID 6334079, PMID 670886, PMID 2532155
   The most abundant form of C4b-binding protein (C4BP) consists of seven alpha-chains (70kDa) and one beta-chain (45kDa) all linked by disulphide bonds to form a native protein with a molecular weight of 570kDa (Hilarp et al. 1989). Each alpha chain can bind C4b; it is not known whether full occupancy is necessary for subsequent events. The beta chain binds and inactivates Protein S, a component of the coagulation system. C4BP down-regulates complement activity in several ways: It binds to C4b thus inhibiting the formation of the classical pathway C3 convertase C4bC2a; it acts as a decay accelerating factor for existing convertases, probably by promoting dissociation of C2a; it is a cofactor in Factor I mediated C4b proteolysis.
71. Factor H binds to C3bBb: Cell surface:C3b:Bb [plasma membrane] + CFH, CFHR3 [extracellular region] => Cell surface:CFH, CFHR3:C3bBb [plasma membrane]
   stimulator: CFH:Host cell surface [plasma membrane]
   Reactome R-HSA-977363, PMID 301546, PMID 1067618, PMID 20843825
   Factor H (CFH) binds to C3bBb, leading to displacement of Bb. Complement factor H-related protein 3 (FHR3) has also been reported to bind C3Bb leading to inhibition of C3Bb C3 convertase activity (Fritsche et al. 2010). CFH also acts as a cofactor for the factor I-mediated proteolytic inactivation of C3b to iC3b.
72. C5b binds C6: C5b [extracellular region] + C6 [extracellular region] => C5b:C6 [extracellular region]
   Reactome R-HSA-173705, PMID 3052276
   The C5b fragment binds C6.